Organism: Plasmodium falciparum 3D7
Source: Malaria Parasite Metabolic Pathways (MPMP)

Proteins in the map:
- 1-Cys Prxox (EC 1.11.1.15): PF3D7_0304500 (1-cys-glutaredoxin-like protein-1); PF3D7_0709200 (Cg6 protein glutaredoxin-like protein); PF3D7_0729200 (1-cys peroxiredoxin); PF3D7_0802200 (1-cys peroxiredoxin)
- Glutathione reductase (EC 1.8.1.7): PF3D7_1419800 (glutathione reductase)
- Glutathione S-transferase (EC 2.5.1.18): PF3D7_1419300 (glutathione S-transferase)
- GrxS2 (EC 1.8.4.2): PF3D7_0306300 (glutaredoxin 1); PF3D7_0606900 (glutaredoxin-like protein)
- MRP and/or GSSG pumps (EC 3.6.3.44): PF3D7_0112200 (multidrug resistance-associated protein 1 MRP1); PF3D7_1229100 (multidrug resistance-associated protein 2, MRP2)
- Peroxiredoxin (EC 1.11.1.15): PF3D7_1027300 (peroxiredoxin merozoite capping protein 1); PF3D7_1212000 (glutathione peroxidase-like thioredoxin peroxidase); PF3D7_1215000 (thioredoxin peroxidase 2); PF3D7_1438900 (thioredoxin peroxidase 1)
- ribonucleoside-diphosphate reductase small chain, putative (EC 1.17.4.1): PF3D7_1405600
- ribonucleoside-diphosphate reductase, large subunit, putative (EC 1.17.4.1): PF3D7_1437200 (ribonucleoside-diphosphate reductase large subunit, putative)
- Ribonucleotide reductase (EC 1.17.4.1): PF3D7_1015800 (ribonucleoside-diphosphate reductase small chain, putative)
- ROMO1 reactive oxygen species modulator 1: PF3D7_1353700 (reactive oxygen species modulator 1, putative)
- Superoxide dismutase (Fe) (EC 1.15.1.1): PF3D7_0623500 (superoxide dismutase [Fe]); PF3D7_0814900 (superoxide dismutase [Fe])
- Superoxide dismutase (Mn) (EC 1.15.1.1): PF3D7_0623500 (superoxide dismutase [Fe])
- Thioredoxin: PF3D7_1104400 (thioredoxin-like mero protein)
- thioredoxin: PF3D7_1318600 (thioredoxin, putative)
- Thioredoxin reductase (EC 1.8.1.9): PF3D7_0923800 (thioredoxin reductase)
- thioredoxin-like associated protein 2, putative TLAP2: PF3D7_1034300 (thioredoxin-like associated protein 2, putative)
- thioredoxin-like protein, putative: PF3D7_0529100
- TrxS2: PF3D7_0303600 (plasmoredoxin); PF3D7_0717900 (thioredoxin-like protein); PF3D7_0916100 (thioredoxin 3); PF3D7_0919300 (thioredoxin-like protein 1, putative); PF3D7_0925500 (thioredoxin-like protein 2); PF3D7_1006600 (phosducin-like protein, putative); PF3D7_1230100 (thioredoxin-like associated protein 1, putative); PF3D7_1345100 (thioredoxin 2); PF3D7_1457200 (thioredoxin 1); PF3D7_1462000 (thioredoxin-like protein)
- TrxS2 (EC 2.1.1.183): PF3D7_1231500 (mitosis protein dim1, putative)

Pathway name: Redox Metabolism

Category: Biochemistry > Redox Metabolism
